Type: protein
Organism: Homo sapiens

Curated causal relations that act on it:
- PTK6 (Protein-tyrosine kinase 6) up-regulates the activity of [this protein] by phosphorylation at Tyr535 (LKTQPKKyAKSKYDF), Tyr498 (YAFSSNIyTRGSHLD), Tyr525 (NRHIDRNyEPLKTQP).
  Evidence (PMID 28214294; Homo sapiens, HEK-293 cell): [this protein] which was identified by this method is phosphorylated by Myr-PTK6 in HEK293 cells. Mouse [this protein] expressed in HEK293 cells is phosphorylated by Myr-PTK6 at residues Tyr497, Tyr524, and Tyr534. These results indicate that plasma-membrane-associated PTK6 phosphorylates [this protein], which promotes cell proliferation, adhesion, and migration and, thus, tumorigenesis.
  Evidence (PMID 27738316; Homo sapiens, HEK-293 cell): [this protein] which was identified by this method is phosphorylated by Myr-PTK6 in HEK293 cells. Mouse [this protein] expressed in HEK293 cells is phosphorylated by Myr-PTK6 at residues Tyr497, Tyr524, and Tyr534. These results indicate that plasma-membrane-associated PTK6 phosphorylates [this protein], which promotes cell proliferation, adhesion, and migration and, thus, tumorigenesis.
- MAPK3 (Mitogen-activated protein kinase 3) down-regulates the activity of [this protein] by phosphorylation at Ser625 (ADTPPAPsPPPTPAP).
  Evidence (PMID 19564905; in vitro): We further show that the actin barbed-end capping activity of [this protein] is inhibited by brain-derived neurotrophic factor (BDNF) treatment through MAPK-dependent phosphorylation of [this protein] residues S624 and T628. Additionally, an [this protein] mutant, impaired in the MAPK target sites (S624A/T628A), displays increased association to actin-rich structures, is resistant to BDNF-mediated release from microfilaments, and inhibits BDNF-induced filopodia. The opposite is observed for a phosphomimetic [this protein] (S624E/T628E) mutant. Thus, collectively, our data identify [this protein] as a critical capping protein in the regulation of axonal filopodia and delineate a molecular pathway by which BDNF, through MAPK-dependent phosphorylation of [this protein], stimulates axonal filopodia formation, a process with crucial impacts on neuronal development and synapse formation.

Regulated entity: EPS8
Identifier: Q12929
Protein name: Epidermal growth factor receptor kinase substrate 8